A compound

## Properties
* Formula: C10H14O2
* Exact mass: 166.0994
* Mol weight: 166.217

The compound described above: 4-Butoxyphenol
KEGG compound C14351

## Cross-references
* CAS: 122-94-1
* PubChem: 17395351
* ChEBI: 34392
* NIKKAJI: J27.317A
